Fatty acid metabolism (octadecanoic acid; c18:0) in Acinetobacter baumannii ATCC 19606 = CIP 70.34 = JCM 6841
Subsystem of Curated model of A. baumannii ATCC 19606 (BioModels MODEL2406250008), a genome-scale metabolic model of Acinetobacter baumannii ATCC 19606 = CIP 70.34 = JCM 6841. It holds 1 reaction and 24 genes.

1. oxidation of octadecanoic acid, EC 6.2.1.3, 1.3.99.-, 1.3.99.3, 1.3.99.13, 4.2.1.17, 1.1.1.35, 2.3.1.16, 2.3.1.9, 1.3.99.7
   Octadecanoic acid + 9 CoA + 8 FAD + 8 NAD+ + ATP → 9 Acetyl-CoA + 8 FADH2 + 8 NADH + AMP + Diphosphate  (cytoplasm)
   Genes: PROKKA_00477 and (PROKKA_03590 or PROKKA_02492 or PROKKA_00821) and PROKKA_02218 and (PROKKA_03336 or PROKKA_00914) and (PROKKA_02348 or PROKKA_01590 or PROKKA_03335) and (PROKKA_00996 or PROKKA_00568 or PROKKA_03338 or PROKKA_03672 or PROKKA_03728 or PROKKA_03089 or PROKKA_01638 or PROKKA_02023 or PROKKA_03742 or PROKKA_03721 or PROKKA_03671 or PROKKA_00204 or PROKKA_00821 or PROKKA_00997) and PROKKA_00822

Genes: PROKKA_00477, PROKKA_03590, PROKKA_02492, PROKKA_00821, PROKKA_02218, PROKKA_03336, PROKKA_00914, PROKKA_02348, PROKKA_01590, PROKKA_03335, PROKKA_00996, PROKKA_00568, PROKKA_03338, PROKKA_03672, PROKKA_03728, PROKKA_03089, PROKKA_01638, PROKKA_02023, PROKKA_03742, PROKKA_03721, PROKKA_03671, PROKKA_00204, PROKKA_00997, PROKKA_00822